C1QC: innate immunity interactions
Curated in InnateDB. Organism: Homo sapiens.

- Complex of 4 interactors (physical association). solid phase assay, PMID 9407058
- Complex of 4 interactors (physical interaction). affinity chromatography technology, PMID 18179772
- Complex of 4 interactors (physical interaction). proximity enzyme linked immunosorbent assay, PMID 22386596; surface plasmon resonance array, PMID 22386596
- ELANE interacts with C1QC (physical association). two hybrid, PMID 19506020
- PTX3 physically interacts with C1QC (physical interaction). solid phase assay, PMID 12645945